# RNA Degradation Complex
Organism: Saccharomyces cerevisiae S288C
Source: CYC2008 curated catalogue

Subunits:
1. RAI1
2. RAT1
3. RTT103

Method: Affinity Capture-MS
References: PMID 15565157